MNXR150824: reaction in the MetaNetX namespace

Reaction: terpendole J (MNXM1100327) + a reduced flavin (MNXM728238) + O2 (MNXM735438) = terpendole C (MNXM1100328) + an oxidized flavin (MNXM729100) + 2 H2O (WATER)
Not balanced or not checked.
EC numbers: 1.14.19

The same reaction in each source database:
- MetaCyc RXN-15965: terpendole J + a reduced [NADPH-hemoprotein reductase] + dioxygen => terpendole C + an oxidized [NADPH-hemoprotein reductase] + 2 H2O
